E3 ubiquitin ligase: TRIM15 (tripartite motif containing 15)
Species: Homo sapiens
Database: UbiBrowser, known E3 ligase substrates
Description: E3 family: RING

Substrates (4):
- MAPK3 (mitogen-activated protein kinase 3): MK03_HUMAN: Ubiquitinated by TRIM15 via 'Lys-63'-linked ubiquitination; PMID 34497368
- APOA1 (apolipoprotein A1): TRIM15 promotes the invasion and metastasis of pancreatic cancer cells by mediating APOA1 ubiquitination and degradation; PMID 34311082
- MAPK1 (mitogen-activated protein kinase 1): MK01_HUMAN: Ubiquitinated by TRIM15 via 'Lys-63'-linked ubiquitination; PMID 34497368
- VDAC3 (voltage dependent anion channel 3): Trim15 stabilizes VDAC3 via K6-linked ubiquitination; PMID 41617671
